Reaction: UDP + Sulfoquinovosyldiacylglycerol (n-C18 3) = 1,2-Diacyl-sn-glycerol (dioctadec-6-9-12-trienoyl, n-C18 3) + UDP-alpha-D-6-sulfoquinovose + H2O
Not balanced or not checked.

The same reaction in each source database:
- BiGG: H+ + UDP C9H11N2O12P2 + Sulfoquinovosyldiacylglycerol (n-C18 3) = H2O H2O + 1,2-Diacyl-sn-glycerol (dioctadec-6-9-12-trienoyl, n-C18 3) + UDP-6-sulfoquinovose

Names: Sulfoquinovosyltransferase (n-C18 3)

Source identifiers: BiGG SQD2_183_6_9_12
MetaNetX MNXR104513
